MYH10 (Homo sapiens): relations recorded in PhosphoSitePlus

MYH10 has its phosphorylation controlled by AURKB [PMID 34343568]; CSNK2A1 [PMID 9485326, 18318008, 18452278, 18669648, 19413330, 19651622 and 43 more]; PRKCZ [PMID 9485326, 16611744, 18318008, 18452278, 18669648, 19651622 and 43 more].